Organism: Pelobacter propionicus (strain DSM 2379 / NBRC 103807 / OttBd1)

Sub-pathway: 2-hydroxy-3-oxobutyl phosphate from D-ribulose 5-phosphate
Step 1 of 1: 3,4-dihydroxy-2-butanone 4-phosphate synthase, gene ribB (Ppro_0312), UniProt A1AKS6, EC 4.1.99.12
  D-ribulose 5-phosphate = (2S)-2-hydroxy-3-oxobutyl phosphate + formate + H(+) [RHEA:18457]
  Cofactors: Mg(2+), Mn(2+)
  Evidence for the pathway: by sequence model

Sub-pathway: riboflavin from 2-hydroxy-3-oxobutyl phosphate and 5-amino-6-(D-ribitylamino)uracil
Step 1 of 2: 6,7-dimethyl-8-ribityllumazine synthase, gene ribH (Ppro_1296), UniProt A1ANJ6, EC 2.5.1.78
  (2S)-2-hydroxy-3-oxobutyl phosphate + 5-amino-6-(D-ribitylamino)uracil = 6,7-dimethyl-8-(1-D-ribityl)lumazine + phosphate + 2 H2O + H(+) [RHEA:26152]
  Function: Catalyzes the formation of 6,7-dimethyl-8-ribityllumazine by condensation of 5-amino-6-(D-ribitylamino)uracil with 3,4-dihydroxy-2-butanone 4-phosphate. This is the penultimate step in the biosynthesis of riboflavin.
  Evidence for the pathway: by sequence model

Pathway: riboflavin biosynthesis (cofactor biosynthesis) in Pelobacter propionicus (strain DSM 2379 / NBRC 103807 / OttBd1).
